Organism: Homo sapiens

Regulation collected from pathway and interaction resources:
STAT3 (Signal transducer and activator of transcription 3) represses transcription of [this gene product] [TransmiR; PMID 23975026, 24321270, 24613926]
HIF1A (Hypoxia-inducible factor 1-alpha) induces transcription of [this gene product] [TransmiR; PMID 26350953]
MITF (Microphthalmia-associated transcription factor) induces transcription of [this gene product] [TransmiR; PMID 26599548]

Target: hsa-miR-204-3p
Identifier: MIMAT0022693